2-Acetylaminofluorene
Mus musculus, Comparative Toxicogenomics Database, MeSH D015073

2-Acetylaminofluorene results in increased expression of mRNA:
- Ak1, Akr1b1, Anxa3, Anxa8, Areg, Bax, Bzw1, Ccnb2, Ccng1, Cdkn2b, Ckmt1, Commd3, Cyp1b1, Dmp1, Epha1, Ephx1, Gaa, Glrx3, Gss, Gsta1, Gsta2, Il33, Itgb4, Krt15, Krt23, Krt4, Ly6d, Mal, Mki67, Nos3, Nprl2, Ociad2, Pkp1, Pmaip1, Ptp4a3, Rbx1, Ripk3, Rps27l, Rrm1, S100a11, S100a14, Scarb2, Serpinb5, Sprr1a, Sprr2f, Sprr2g, Sptlc2, Tmem134, Ube2c, Zmat3 (PMID 17317680)
- Aaas, Aen, Bcl2l1, Btg2, Cbr1, Cdkn1a, Ces2e, Cyp2a22, Ddit4l, Eda2r, Emp2, Enc1, Exoc4, Fam110a, Fbxw9, Gdf15, Gria3, Grina, Gtse1, Ly6e, Lzic, Mbl2, Mdm2, Mybl1, Nfe2l2, Notch1, Nqo1, Nudcd2, Phlda3, Plk2, Polk, Psrc1, Pvt1, Rhbdf2, Ripk4, Sesn2, Sulf2, Tmem43, Tnfrsf10b, Trp53inp1, Tubb4b, Tubb6, Vcam1 (PMID 21607683)
- Abcc2, Abcg2, Cyp1a2, Cyp3a11, Nr1i2 (PMID 16381673)
- CES3, Cyp1a1, Olfm1 (PMID 20713471)
- Abcb1b (PMID 17303067)
- Gclc (PMID 16426233)

2-Acetylaminofluorene results in decreased expression of mRNA:
- Adh6-ps1, Cyp2d40, Igfals, Nudt7, Selenbp2, Serpinf1, Slc15a5, Sntg2, St3gal3, Sult1c2, Sult5a1, Wwox (PMID 21607683)
- Apod, Gas2l3, Rsad2 (PMID 20713471)
- Krt20, Meg3, Wfdc15b (PMID 17317680)

2-Acetylaminofluorene results in increased expression of protein:
- Abcb1b (PMID 17303067)
- Trp53 (PMID 9667752)

2-Acetylaminofluorene results in increased localization of protein:
- Nfkb1, Rela (PMID 17303067)

2-Acetylaminofluorene results in increased activity of protein:
- Nfe2l2 (PMID 30114225)

Interactions in context:
- Phycocyanin inhibits the reaction [2-Acetylaminofluorene results in increased expression of ABCB1 mRNA] (PMID 17303067)
- Phycocyanin inhibits the reaction [2-Acetylaminofluorene results in increased expression of ABCB1 protein] (PMID 17303067)
- NR1I2 protein affects the reaction [2-Acetylaminofluorene results in increased expression of ABCC2 mRNA] (PMID 16381673)
- NR1I2 protein affects the reaction [2-Acetylaminofluorene results in increased expression of ABCG2 mRNA] (PMID 16381673)
- 2-Acetylaminofluorene results in increased phosphorylation of and results in increased activity of AKT1 protein (PMID 17303067)
- Phycocyanin inhibits the reaction [2-Acetylaminofluorene results in increased phosphorylation of and results in increased activity of AKT1 protein] (PMID 17303067)
- TRP53 protein modified form affects the reaction [2-Acetylaminofluorene results in increased expression of ALDH3A1 mRNA] (PMID 17317680)
- TRP53 protein modified form affects the reaction [2-Acetylaminofluorene results in increased expression of ANXA3 mRNA] (PMID 17317680)
- TRP53 protein modified form affects the reaction [2-Acetylaminofluorene results in increased expression of AREG mRNA] (PMID 17317680)
- TRP53 protein modified form affects the reaction [2-Acetylaminofluorene affects the expression of BAX mRNA] (PMID 17317680)
- TRP53 protein modified form affects the reaction [2-Acetylaminofluorene affects the expression of CCNB2 mRNA] (PMID 17317680)
- TRP53 protein modified form affects the reaction [2-Acetylaminofluorene affects the expression of CDKN1A mRNA] (PMID 17317680)
- TRP53 protein modified form affects the reaction [2-Acetylaminofluorene results in increased expression of COL17A1 mRNA] (PMID 17317680)
- NR1I2 protein affects the reaction [2-Acetylaminofluorene results in increased expression of CYP1A2 mRNA] (PMID 16381673)
- TRP53 protein modified form affects the reaction [2-Acetylaminofluorene results in increased expression of CYP1B1 mRNA] (PMID 17317680)
- NR1I2 protein affects the reaction [2-Acetylaminofluorene results in increased expression of CYP3A11 mRNA] (PMID 16381673)
- TRP53 protein modified form affects the reaction [2-Acetylaminofluorene results in decreased expression of CYP4F15 mRNA] (PMID 17317680)
- TRP53 protein modified form affects the reaction [2-Acetylaminofluorene affects the expression of EI24 mRNA] (PMID 17317680)
- TRP53 protein modified form affects the reaction [2-Acetylaminofluorene results in increased expression of HEBP2 mRNA] (PMID 17317680)
- 2-Acetylaminofluorene inhibits the reaction [Lipopolysaccharides results in increased expression of IL1B mRNA] (PMID 14670622)
- TRP53 protein modified form affects the reaction [2-Acetylaminofluorene results in increased expression of KRT15 mRNA] (PMID 17317680)
- TRP53 protein modified form affects the reaction [2-Acetylaminofluorene results in increased expression of KRT23 mRNA] (PMID 17317680)
- TRP53 protein modified form affects the reaction [2-Acetylaminofluorene results in increased expression of KRT4 mRNA] (PMID 17317680)
- TRP53 protein modified form affects the reaction [2-Acetylaminofluorene results in increased expression of LYPD3 mRNA] (PMID 17317680)
- TRP53 protein modified form affects the reaction [2-Acetylaminofluorene results in decreased expression of MEG3 mRNA] (PMID 17317680)
- Phycocyanin inhibits the reaction [2-Acetylaminofluorene results in increased localization of NFKB1 protein] (PMID 17303067)
- TRP53 protein modified form affects the reaction [2-Acetylaminofluorene results in increased expression of NOS3 mRNA] (PMID 17317680)
- TRP53 protein modified form affects the reaction [2-Acetylaminofluorene results in increased expression of PADI2 mRNA] (PMID 17317680)
- TRP53 protein modified form affects the reaction [2-Acetylaminofluorene affects the expression of PERP mRNA] (PMID 17317680)
- TRP53 protein modified form affects the reaction [2-Acetylaminofluorene affects the expression of PMAIP1 mRNA] (PMID 17317680)
- TRP53 protein modified form affects the reaction [2-Acetylaminofluorene results in increased expression of PMAIP1 mRNA] (PMID 17317680)
- 2-Acetylaminofluorene inhibits the reaction [Lipopolysaccharides results in increased activity of RELA protein] (PMID 14670622)
- Phycocyanin inhibits the reaction [2-Acetylaminofluorene results in increased localization of RELA protein] (PMID 17303067)
- TRP53 protein modified form affects the reaction [2-Acetylaminofluorene affects the expression of RPRM mRNA] (PMID 17317680)
- TRP53 protein modified form affects the reaction [2-Acetylaminofluorene affects the expression of SERPINB5 mRNA] (PMID 17317680)
- TRP53 protein modified form affects the reaction [2-Acetylaminofluorene results in decreased expression of SLC25A4 mRNA] (PMID 17317680)
- TRP53 protein modified form affects the reaction [2-Acetylaminofluorene results in increased expression of SLC2A8 mRNA] (PMID 17317680)
- TRP53 protein modified form affects the reaction [2-Acetylaminofluorene results in increased expression of SPRR2F mRNA] (PMID 17317680)
- TRP53 protein modified form affects the reaction [2-Acetylaminofluorene results in increased expression of TFF1 mRNA] (PMID 17317680)
- TRP53 protein modified form affects the reaction [2-Acetylaminofluorene affects the expression of ZMAT3 mRNA] (PMID 17317680)
- TRP53 protein modified form affects the reaction [2-Acetylaminofluorene results in decreased expression of TTR mRNA] (PMID 17317680)
- TRP53 protein modified form affects the reaction [2-Acetylaminofluorene results in increased expression of TSHB mRNA] (PMID 17317680)
- TRP53 protein modified form affects the reaction [2-Acetylaminofluorene results in increased expression of TUBA1C mRNA] (PMID 17317680)
- TRP53 protein modified form affects the reaction [2-Acetylaminofluorene results in increased expression of UBE2C mRNA] (PMID 17317680)
- TRP53 protein modified form results in increased susceptibility to 2-Acetylaminofluorene (PMID 17317680)
- XPC protein results in decreased susceptibility to 2-Acetylaminofluorene (PMID 23153559)

Effects on cell and tissue processes:
- 2-Acetylaminofluorene results in increased cellular response to DNA damage stimulus, in Liver (PMID 29777724)
- 2-Acetylaminofluorene results in increased DNA modification, in Hepatocytes, Cells, Cultured (PMID 30714215)
